Organism: Mus musculus

Receptors in cell-cell communication lists:
1. Lypd3 (Ly6/PLAUR domain-containing protein 3): listed by ConnectomeDB2025; most lists have ligand and receptor the other way round; inferred from the human pair; PMID 32140067

Ligand: Agr2
Protein name: Anterior gradient protein 2 homolog